Regulator: (S)-malate(2-)
Type: small molecule
Organism: Homo sapiens
Identifier: CHEBI:15589

Targets:
- (S)-malate(2-) (small molecule) up-regulates the quantity of oxaloacetate(2-) (small molecule) as its precursor. PMID 24068518
- (S)-malate(2-) (small molecule) up-regulates the quantity of pyruvate (small molecule) as its precursor. PMID 33064660